Reaction: 1,2-Diacyl-sn-glycerol(16:1(9Z)/14:0) + Phosphatidylethanolamine(18:0/18:2(9Z,12Z)) = Triacylglycerol (16:1(9Z)/14:0/18:2(9Z,12Z)) + 1-octadecanoyl-sn-glycero-3-phosphoethanolamine
Not balanced or not checked.
Compounds:
- 1,2-Diacyl-sn-glycerol(16:1(9Z)/14:0) (MNXM1091519; biggM:12dgr1619Z140)
- Phosphatidylethanolamine(18:0/18:2(9Z,12Z)) (MNXM1093869; biggM:pe180182n6)
- Triacylglycerol (16:1(9Z)/14:0/18:2(9Z,12Z)) (MNXM1094188; biggM:tag1619Z140182n6)
- 1-octadecanoyl-sn-glycero-3-phosphoethanolamine (MNXM722840; chebi:75036), C23H48NO7P, charge 0, SMILES CCCCCCCCCCCCCCCCCC(=O)OC[C@@H](O)COP(=O)([O-])OCC[NH3+]

The same reaction in each source database:
- BiGG: 1-Acyl-sn-glycero-3-phosphoethanolamine (n-C18:0) + Triacylglycerol (16:1(9Z)/14:0/18:2(9Z,12Z)) = 1,2-Diacyl-sn-glycerol(16:1(9Z)/14:0) + Phosphatidylethanolamine(18:0/18:2(9Z,12Z))

Names: Phospholipid: diacylglycerol acyltransferase (16:1(9Z)/14:0/18:2(9Z,12Z))

Source identifiers: BiGG PLDAGAT_HDE_MYRS_LNA_PE_12_c
MetaNetX MNXR161446
